MNXR147956: formononetin,[reduced NADPH---hemoprotein reductase]:oxygen oxidoreductase (3'-hydroxylating)

Reaction: formononetin (MNXM1232) + [Reduced NADPH---hemoprotein reductase] (MNXM728239) + O2 (MNXM735438) = calycosin (MNXM1815) + [Oxidized NADPH---hemoprotein reductase] (MNXM729103) + H2O (WATER)
Not balanced or not checked.
EC numbers: 1.14.14.88 (isoflavone 3'-hydroxylase)

The same reaction in each source database:
- KEGG R03006 (formononetin,[reduced NADPH---hemoprotein reductase]:oxygen oxidoreductase (3'-hydroxylating)): Formononetin + [Reduced NADPH---hemoprotein reductase] + Oxygen <=> Calycosin + [Oxidized NADPH---hemoprotein reductase] + H2O
